Thioridazine
Mus musculus, Comparative Toxicogenomics Database, MeSH D013881

Effects on cell and tissue processes:
- Thioridazine inhibits the reaction [INS protein results in increased establishment of protein localization to plasma membrane], in 3T3-L1 Cells (PMID 30591588)
- Thioridazine inhibits the reaction [[INS protein results in increased establishment of protein localization to plasma membrane] which affects the localization of SLC2A4 protein], in 3T3-L1 Cells (PMID 30591588)
